MNXR149078: decanoyl-[acyl-carrier protein]:malonyl-[acyl-carrier-protein] C-acyltransferase (decarboxylating)

Reaction: CO2 (MNXM13) + 3-Oxododecanoyl-[acp] (MNXM728597) + Acyl-carrier protein (MNXM740694) = decanoyl-[acyl-carrier protein] (MNXM728616) + carboxyacetyl-[acyl-carrier protein] (MNXM731937)
Not balanced or not checked.
Compounds:
- CO2 (MNXM13; chebi:16526), CO2, charge 0, SMILES O=C=O
- 3-Oxododecanoyl-[acp] (MNXM728597; chebi:1637), C12H21O2S*, charge 0, SMILES [*]SC(=O)CC(=O)CCCCCCCCC
- Acyl-carrier protein (MNXM740694; keggC:C00229), H4S*, charge 0, SMILES [H]S[*]([H])([H])[H]
- decanoyl-[acyl-carrier protein] (MNXM728616; chebi:4349), C10H19OS*, charge 0, SMILES [*]SC(=O)CCCCCCCCC
- carboxyacetyl-[acyl-carrier protein] (MNXM731937; chebi:17330), C3H3O3S*, charge 0, SMILES [*]SC(=O)CC(=O)O
EC numbers: 2.3.1.179 (beta-ketoacyl-[acyl-carrier-protein] synthase II); 2.3.1.41 (beta-ketoacyl-[acyl-carrier-protein] synthase I); 2.3.1.85 (fatty-acid synthase system); 2.3.1.86 (fatty-acyl-CoA synthase system)

The same reaction in each source database:
- KEGG R04963 (decanoyl-[acyl-carrier protein]:malonyl-[acyl-carrier-protein] C-acyltransferase (decarboxylating)): Decanoyl-[acp] + Malonyl-[acyl-carrier protein] <=> 3-Oxododecanoyl-[acp] + CO2 + Acyl-carrier protein
